# ATP:D-ribose-5-phosphate diphosphotransferase
KEGG reaction R01049

## Equation
ATP + D-Ribose 5-phosphate <=> AMP + 5-Phospho-alpha-D-ribose 1-diphosphate

## Compounds
ATP (C00002, C10H16N5O13P3)
AMP (C00020, C10H14N5O7P)
D-Ribose 5-phosphate (C00117, C5H11O8P)
5-Phospho-alpha-D-ribose 1-diphosphate (C00119, C5H13O14P3)

## Substrate-product pairs
ATP / AMP (RC00002)
D-Ribose 5-phosphate / 5-Phospho-alpha-D-ribose 1-diphosphate (RC00078)

## Pathways
Pentose phosphate pathway (map00030)
Purine metabolism (map00230)
Metabolic pathways (map01100)
Biosynthesis of secondary metabolites (map01110)
Microbial metabolism in diverse environments (map01120)
Carbon metabolism (map01200)
Biosynthesis of amino acids (map01230)

## Modules
PRPP biosynthesis, ribose-5P => PRPP (M00005)

## Enzymes
ribose-phosphate diphosphokinase (EC 2.7.6.1)

## Orthologs
ribose-phosphate pyrophosphokinase (PRPS, prsA, K00948): human PRPS1L1, PRPS1, PRPS2; budding yeast PRS4, PRS2, PRS3, PRS1, PRS5; Arabidopsis PRS2, AT2G35390, AT2G44530; E. coli prs

## Cross-references
RHEA: 15612
